Relations of Homo sapiens BSPH1 in Comparative Toxicogenomics Database, through Pathway Commons

BSPH1 is affected by Arsenic [PMID 25304211]; benzo[a]pyrene [PMID 27901495]; permethrin [PMID 37047231].